EC 3.1.3.86: phosphatidylinositol-3,4,5-trisphosphate 5-phosphatase

Reaction catalysed:
- a 1,2-diacyl-sn-glycero-3-phospho-(1D-myo-inositol-3,4,5-trisphosphate) + H2O = a 1,2-diacyl-sn-glycero-3-phospho-(1D-myo-inositol-3,4-bisphosphate) + phosphate
Other names: SHIP
Comments:
- This enzyme hydrolyzes phosphatidylinositol-3,4,5-trisphosphate (PtdIns(3,4,5)P3) to produce PtdIns(3,4)P2, thereby negatively regulating the PI3K (phosphoinositide 3-kinase) pathways.
- The enzyme also shows activity toward PtdIns(1,3,4,5)P4.
- The enzyme is involved in several signal transduction pathways in the immune system leading to an adverse range of effects.
- Formerly EC 3.1.3.n1.
Class: Hydrolases (EC 3.-.-.-) > Acting on ester bonds (EC 3.1.-.-) > Phosphoric monoester hydrolases (EC 3.1.3.-)
Rhea reactions: a 1,2-diacyl-sn-glycero-3-phospho-(1D-myo-inositol-3,4,5-trisphosphate) + H2O = a 1,2-diacyl-sn-glycero-3-phospho-(1D-myo-inositol-3,4-bisphosphate) + phosphate (RHEA:25528)
Cofactors recorded on its proteins: Mg(2+) (27)

Swiss-Prot proteins (32 in 9 organisms):
- Arabidopsis thaliana (Mouse-ear cress): IP5P3 (Q8H0Z6), IP5P6 (Q9LR47), IP5P7 (Q0WQ41), IP5P9 (Q9SIS4), IP5P11 (Q5EAF2), IP5P14 (Q9SKB7), IP5P15 (Q84W55)
- Canis lupus familiaris (Dog) (Canis familiaris): INPPL1 (A0A8I3NFE2)
- Danio rerio (Zebrafish) (Brachydanio rerio): inppl1a (Q2I6J1), inppl1b (Q2I6J0)
- Homo sapiens (Human): FIG4 (Q92562), INPP5E (Q9NRR6), INPP5K (Q9BT40), OCRL (Q01968), PTPRQ (Q9UMZ3), INPP5D (Q92835), INPPL1 (O15357)
- Mus musculus (Mouse): Fig4 (Q91WF7), Inpp5e (Q9JII1), Inpp5k (Q8C5L6), Ocrl (Q6NVF0), Ptprq (P0C5E4), Inpp5d (Q9ES52), Inppl1 (Q6P549)
- Pan troglodytes (Chimpanzee): INPP5E (A0FI79)
- Rattus norvegicus (Rat): Inpp5e (Q9WVR1), Ocrl (D3ZGS3), Ptprq (O88488), Inpp5d (P97573), Inppl1 (Q9WVR3)
- Sus scrofa (Pig): INPPL1 (D7PF45)
- Xenopus laevis (African clawed frog): inpp5d (Q6P4S2)
